TIMM10
Organism: Homo sapiens

Complexes listed under this subunit:
- mitochondrial inner membrane protein insertion complex: SDHD, TIMM10, TIMM22 [Compleat; PMID 10637294]